Ligand: levetiracetam
Type: synthetic organic, approved drug

Targets:
1. synaptic vesicle glycoprotein 2A [Sv2a] (inhibitor, inhibition; pIC50 6.1; rat; PMID 14736235)
2. synaptic vesicle glycoprotein 2A [Sv2a] (inhibitor, inhibition, non-selective; pKi 5.8; rat; PMID 8605950)